Pathway figure: The BTN2A1-BTN3A1-BTN3A2 complex regulation
Paper: CRISPR screens decode cancer cell pathways that trigger γδ T cell detection. Murad R. Mamedov, et al. Nature. ;621(7977):188-195. PMC11003766, F5
Possible Homo sapiens genes, matched automatically to the figure's text: BTN3A1, BTN2A1, BTN3A2, RER1, NLRC5, IRF1, ZNF217, CTBP1, RUNX1, FES, C2, C3, LYRM4, NFS1, NFU1, ISCU, FXN, FDX1, FDXR, ABCB7, NUBP1, GLRX5, HSPA9, NARF, CIAO1, HSCB, ALG10, ALG8, ALG5, MPDU1, ALG6, ALG12, DPM1, DPM2, DPM3, ALG9, ALG3, GNE, STT3B, DAD1, STT3A, DDOST, RPN1, RPN2, TUSC3, GANAB, MOGS, MAN1B1, SRD5A3, ALG13, DPAGT1, DOLK, DOLPP1, ALG1, RFT1, NANS, NANP, CMAS, GMPPA, GMPPB, GPI, MAN1A1, MAN1A2, MGAT1, MAN2A1, MAN2A2, MAN1C1, MPI, PMM2, MGAT3, MGAT2, MGAT4A, MGAT4C, MGAT5B, MGAT5, MGAT4B, MGAT4D, ST6GAL1, ST6GAL2, B4GALT1, B4GALT2, B4GALT3, SLC35A1

Caption: Model of the butyrophilin complex regulation uncovered in context of known activity by the mevalonate pathway and NLRC5.
